Reaction: (R)-carnitine (MNXM1105737) + malonyl-CoA (MNXM1106093) + H(+) (MNXM1) = O-malonyl-D-carnitine (MNXM1363765) + CoA (MNXM727276)
Mass and charge balanced.

The same reaction in each source database:
- BiGG: Coenzyme A + Malonyl Carnitine = L-Carnitine + Malonyl CoA C24H33N7O19P3S

Names: Malonylcoa->Malonylcarnitine

Source identifiers: BiGG FAOXC3DC
MetaNetX MNXR157400
